MNXR170317: reaction in the MetaNetX namespace

Reaction: a guanosine in 18S rRNA (MNXM1090788) + S-adenosyl-L-methionine (MNXM1363767) = an N(7)-methylguanosine in 18S rRNA (MNXM1090789) + S-adenosyl-L-homocysteine (MNXM1102167)
Not balanced or not checked.
Compounds:
- a guanosine in 18S rRNA (MNXM1090788; rheaG:13937)
- S-adenosyl-L-methionine (MNXM1363767; chebi:59789), C15H23N6O5S, charge 1, SMILES C[S+](CC[C@H]([NH3+])C(=O)[O-])C[C@H]1O[C@@H](N2C=NC3=C2N=CN=C3N)[C@H](O)[C@@H]1O
- an N(7)-methylguanosine in 18S rRNA (MNXM1090789; rheaG:13938)
- S-adenosyl-L-homocysteine (MNXM1102167; chebi:57856), C14H20N6O5S, charge 0, SMILES NC1=NC=NC2=C1N=CN2[C@@H]1O[C@H](CSCC[C@H]([NH3+])C(=O)[O-])[C@@H](O)[C@H]1O

The same reaction in each source database:
- Rhea 54584: a guanosine in 18S rRNA + S-adenosyl-L-methionine = an N(7)-methylguanosine in 18S rRNA + S-adenosyl-L-homocysteine
